STU1 (SGD:S000000130)
GO-CAM causal activity model. Organism: Saccharomyces cerevisiae S288C.

Annotated activities:
- STU1 has beta-tubulin binding [direct assay, mutant phenotype: PMID 12058056]
- STU1 has kinetochore binding; happens during mitotic prometaphase [direct assay: PMID 19952112]
- STU1 has microtubule binding [direct assay, mutant phenotype: PMID 12058056]
- STU1 acts in mitotic spindle assembly [mutant phenotype: PMID 7806575]
- STU1 acts causally upstream of or within protein localization to kinetochore (part of centromere clustering; input SLK19) [mutant phenotype: PMID 42461244]
- STU1 acts in attachment of spindle microtubules to kinetochore [mutant phenotype: PMID 19952112]
Other statements:
- STU1 (located in kinetochore (existence overlaps mitotic prometaphase)) [direct assay: PMID 19952112]
- STU1 (located in mitotic spindle (existence overlaps mitotic metaphase)) [direct assay: PMID 19952112]
- STU1 (located in mitotic spindle midzone (existence overlaps mitotic anaphase)) [direct assay: PMID 19952112]
- STU1 (located in mitotic spindle) [direct assay: PMID 7806575]
- STU1 (located in polar microtubule (existence overlaps mitotic metaphase)) [direct assay: PMID 19952112]